# potassium large conductance calcium-activated channel auxiliary gamma subunit LRRC52
KEGG ortholog K28883
Symbol: LRRC52

Functional classification
KEGG Orthology (KO) > Brite Hierarchies > Protein families: signaling and cellular processes > Ion channels
Ion channels > Voltage-gated cation channels > Potassium channel, calcium- and sodium-activated (KCa/KNa)

Genes in model organisms
Homo sapiens (human): LRRC52
Mus musculus (house mouse): Lrrc52
Rattus norvegicus (rat): Lrrc52
Danio rerio (zebrafish): 101882074, lrrc52

Cross-references
GO: 0099104
TC: 8.A.43.1

References
Yan J and Aldrich RW. BK potassium channel modulation by leucine-rich repeat-containing proteins. Proc Natl Acad Sci U S A 109:7917-22 (2012) PMID:22547800
Leonetti MD et al. Functional and structural analysis of the human SLO3 pH- and voltage-gated K+ channel. Proc Natl Acad Sci U S A 109:19274-9 (2012) PMID:23129643
